Pathway figure: Complexities of a xenobiotic exposure during pregnancy and TH action
Paper: Thyroid disrupting chemicals and developmental neurotoxicity – New tools and approaches to evaluate hormone action. Katherine L. O’Shaughnessy, et al. Mol Cell Endocrinol. ;518:110663-110663. PMC8270644, F1
Candidate Homo sapiens genes, from OCR of the figure and alias matching: PIK3CA, PIK3CB, PIK3CD, PIK3CG, PIK3R3, PIK3R4, PIK3R5, PIK3R6, PIK3R1, PIK3R2, AKT1, AKT2, AKT3, RXRA, RXRB, RXRG, MAPK1, MAPK3, MAPK11, MAPK12, MAPK13, MAPK14, MAPK8, MAPK9, MAPK10

Caption: (A) Pregnant mothers can be exposed to environmental thyroid disrupting chemicals via inhalation, oral, or dermal routes. Maternal metabolism can transform the parent compound into a metabolite, which may or may not possess thyroid disrupting activity. If this maternal exposure affects her ability to synthesize and/or transport THs, this will result in reduced TH contribution to the fetus. In addition, the parent compound and/or metabolites may also cross the placenta. Thus, the fetus can also be directly exposed to thyroid disrupting chemicals, an additional consideration when evaluating TH-mediated developmental neurotoxicity. (B) Triiodothyronine (T3) canonically activates thyroid hormone receptors α and β (pictured here as TR). T3 binds to TR, and TR heterodimerizes with other nuclear receptors (like retinoic acid receptors (RXRs)). These complexes translocate to the nucleus, recruit various signaling coactivators (not pictured), bind to genomic DNA, and regulate transcription. Both T4 and T3 can also activate the membrane-bound receptor integrin αVβ3 (noncanonical signaling). This leads to activation of the map kinase pathway (MAPK, ERK1/2), and result in both rapid signal transduction and control of transcription factor activity via phosphorylation.
